NEK1
Type: protein
Organism: Homo sapiens
Identifier: Q96PY6
Protein name: Serine/threonine-protein kinase Nek1

Curated causal relations that act on it:
- TLK1 (Serine/threonine-protein kinase tousled-like 1) up-regulates the activity of NEK1 by phosphorylation at Thr141 (IFLTKDGtVQLGDFG).
  Evidence (PMID 28426283): TLK1 phosphorylated NEK1 at T141, which lies in the kinase domain, and caused an increase in its activity.
  Evidence (PMID 31914854; Homo sapiens): We now show that the activating phosphorylation of Nek1-T141 by TLK1 contributes to the phosphorylation and stability of VDAC1 and thereby to mitochondrial permeability and integrity.